Inflammatory Profile of the Tumor Microenvironment, Orchestrated by Cyclooxygenase-2, Promotes Epithelial-Mesenchymal Transition
The Inflammatory Profile of the Tumor Microenvironment, Orchestrated by Cyclooxygenase-2, Promotes Epithelial-Mesenchymal Transition. Fernán Gómez-Valenzuela, et al. Front Oncol. 2021;11:686792. PMC8222670, F4

Intracellular pathways in tumor cells that associate COX-2/PGE2 axis overexpression with the promotion of EMT. Inflammatory components of the tumor microenvironment (TME), such as TNF-a and TGF-b, promote the up-regulation of the COX-2/PGE2 axis. Besides, the COX-2/PGE2 axis maintains its autocrine regulation through the activation of the PGE2 EP receptor. The COX-2/PGE2 axis overexpression activates the TGF-β non-canonical pathway (Smad-independent) at the expense of inhibiting the canonical-Smad dependent signaling, along with activation of integrins and secretion of MMPs. Further, the COX-2/PGE2 axis overexpression increases the intracellular ROS levels and activates NF-κB oncogenic functions, which promotes pro-inflammatory signaling pathways and inhibits the GSK3βfactor. The inhibition of GSK3β triggers the activation of master-EMT transcription factors (snail, slug, zeb1/2, and twist), which inhibit E-cadherin expression and finally facilitate the initiation and continuity of the EMT phenomenon. There is a potential EMT modulation associated with RhoA/Rac1, according to the presence of microRNAs that would maintain a dynamic context-dependent role activating EMT transcription factors. #, their participation is established, but their presence does not determine the process; P, phosphorylation.

Automatic matches of the figure's words to Homo sapiens gene names (unchecked): MT-CO2, EGF, CTNNB1, GSK3B, ZEB2, ZEB1, RHOA
Automatic matches of the figure's words to Mus musculus gene names (unchecked): Tme, mt-Co2, Smad2, Egf, Ctnnb1, Gsk3b, Zeb2, Rhoa
